Hypertrophy model
Danio rerio pathway, WikiPathways WP1327
This pathway was inferred from Homo sapiens pathway WP516 (r94803)] with a 72.0% conversion rate.
Classified as: heart disease; hypertrophic cardiomyopathy pathway; disease pathway

Model of the effects of resistance exercise on gene regulation in human quadriceps muscle after an acute bout of isotonic exercise.

How the pathway is wired (the order is not curated; it follows the arrows of the diagram):
1. IL18 leads to IFNG
2. IL18 -> myog (transcription/translation) (dashed line)
3. adam10a leads to hbegfa (dashed line)
4. mstnb inhibits proliferative response
5. CU855885.1 (il1rl1) acts on the receptor IL1A
6. CU855885.1 (il1rl1) -> myog (transcription/translation)
7. (vegfab, cyr61 (ccn1)) leads to angiogenesis
8. (wdr1, eif4ea, vegfab, atf3, jund, cyr61 (ccn1), dusp14) leads to protein synthesis
9. EIF4EBP1 inhibits protein synthesis
10. nr4a3 -> ? (transcription/translation)

Also drawn, without a connecting line: (eif4ea, dusp14); (atf3, jund); wdr1; ankrd1b; zeb1a

Members (17): wdr1, eif4ebp1, il1rl1, nr4a3, eif4ea, vegfab, atf3, zeb1a, jund, mstnb, adam10a, ccn1, ankrd1b, dusp14, hbegfa, ifrd1, myog

Diagram labels: HB-EGF correlated; Extracellular; correlate to all 4 MINOR probes; -698; -634; +296; +500; Nucleus
References:
- Zambon AC et al. (2003) Time- and exercise-dependent gene regulation in human skeletal muscle. Genome Biol. PMID 14519196